NADH dehydrogenase [ubiquinone] 1 alpha subcomplex subunit 12 (gene NDUFA12, UniProt Q9UI09, HMDBP00124, locus 12q22); also called 13 kDa differentiation-associated protein, CI-B17.2, CIB17.2, Complex I-B17.2, NADH-ubiquinone oxidoreductase subunit B17.2

Organism: Homo sapiens
Type: enzyme
Location: Peripheral membrane protein; Mitochondrion inner membrane; Matrix side
General function: Involved in NADH dehydrogenase (ubiquinone) activity
Specific function: Accessory subunit of the mitochondrial membrane respiratory chain NADH dehydrogenase (Complex I), that is believed not to be involved in catalysis. Complex I functions in the transfer of electrons from NADH to the respiratory chain. The immediate electron acceptor for the enzyme is believed to be ubiquinone
Domains: NDUFA12 (PF05071)

Associated metabolites
NADH; Sulfide; Fe2+; NAD; FAD; QH2; Ubiquinone-1; Ubiquinone-2

Gene Ontology
Component: membrane; cell part
Function: nadh dehydrogenase (quinone) activity; oxidoreductase activity, acting on nadh or nadph; nadh dehydrogenase activity; electron carrier activity; oxidoreductase activity; catalytic activity; nadh dehydrogenase (ubiquinone) activity

References
PMID 15489334, PMID 10931946, PMID 12611891, PMID 10830904